EC 1.14.13.242: 3-hydroxy-2-methylpyridine-5-carboxylate monooxygenase (BRENDA)
Reaction: 3-Hydroxy-2-methylpyridine-5-carboxylate + NAD(P)H + H+ + O2 = 2-(acetamidomethylidene)succinate + NAD(P)+
Class: Oxidoreductases > Acting on paired donors, with incorporation or reduction of molecular oxygen > With NADH or NADPH as one donor, and incorporation of one atom of oxygen into the other donor
Synonyms: 2-methyl-3-hydroxypyridine 5-carboxylic acid dioxygenase, 2-methyl-3-hydroxypyridine 5-carboxylic acid oxygenase, 2-methyl-3-hydroxypyridine-5-carboxylic acid oxygenase, 3-hydroxy-2-methylpyridine carboxylate dioxygenase, 3-hydroxy-2-methylpyridinecarboxylate dioxygenase, methylhydroxypyridine carboxylate dioxygenase, methylhydroxypyridinecarboxylate oxidase, MHPCO, mlr6788
KEGG pathways: Microbial metabolism in diverse environments; Vitamin B6 metabolism
MetaCyc pathways: vitamin B6 degradation I

Protein in Mesorhizobium loti: mlr6788 (Q988D3) (MAFF303099, ATCC 700743) [McCulloch 2009]; studied in [Tian 2011]; mlr6788 (Q988D3) [Kobayashi 2017, Tian 2010, Yuan 2006]
Natural substrates and products in Mesorhizobium loti: 2-methyl-3-hydroxypyridine-5-carboxylic acid + NADH + O2 + H+ -> 2-(acetamidomethylene)succinate + NAD+ [Kobayashi 2017]; 3-hydroxy-2-methylpyridine-5-carboxylate + NADH + H+ + O2 -> 2-(acetamidomethylene)succinate + NAD+ [Kobayashi 2017]; 5-hydroxynicotinic acid + NADH + O2 + H+ -> 2-(formylamidomethylene)succinate + NAD+ (about 100% of the activity with 2-methyl-3-hydroxypyridine-5-carboxylic acid) [Kobayashi 2017]; 5-pyridoxic acid + NADH + O2 + H+ -> 2-(acetamidomethylene)-beta-hydroxymethyl succinate + NAD+ (5% of the activity with 2-methyl-3-hydroxypyridine-5-carboxylic acid) [Kobayashi 2017]; also catalyzes the NADH oxidation reaction uncoupled with ring opening in the absence of 2-methyl-3-hydroxypyridine-5-carboxylic acid [Kobayashi 2017]
Substrates and products in Mesorhizobium loti: 3-hydroxy-2-methylpyridine-5-carboxylate + NADH + H+ + O2 -> 2-(acetamidomethylene)succinate + NAD+ + H2O [Kobayashi 2017]; 5-hydroxynicotinic acid + NADH + H+ + O2 -> alpha-(N-formylaminomethylene)succinic acid + NAD+ + H2O [Kobayashi 2017]; 5-pyridoxic acid + NADH + H+ + O2 -> alpha-(N-acetylaminomethylene)-beta-hydroxymethyl succinic acid + NAD+ + H2O (5% activity compared to 3-hydroxy-2-methylpyridine-5-carboxylate) [Kobayashi 2017]; 3-hydroxy-2-methylpyridine-5-carboxylate + NADH + O2 + H+ -> 2-(acetamidomethylene)succinate + NAD+ [Yuan 2006]; 5-hydroxynicotinic acid + NADH + O2 + H+ -> 2-(formylamidomethylene)succinate + NAD+ [Yuan 2006]
Cofactors in Mesorhizobium loti: FAD [McCulloch 2009, Kobayashi 2017]; NADH [Kobayashi 2017, Yuan 2006]; FAD (Km value 624 nM, one mol of the enzyme contains 1.93 mol of FAD) [Yuan 2006]
Inhibitors (-) in Mesorhizobium loti: 5-hydroxynicotinic acid [Kobayashi 2017]
IC50 in Mesorhizobium loti: 0.48 mM for 5-hydroxynicotinic acid (wild type enzyme, at pH 8.0 and 25°C) [Kobayashi 2017]
KM in Mesorhizobium loti: 0.045 mM for 5-hydroxynicotinic acid (mutant enzyme Y270A, at pH 8.0 and 25°C) [Kobayashi 2017]; 0.06 mM for 5-hydroxynicotinic acid (wild type enzyme, at pH 8.0 and 25°C) [Kobayashi 2017]; 0.1 mM for NADH (wild type enzyme, at pH 8.0 and 25°C) [Kobayashi 2017]; 0.12 mM for NADH (mutant enzyme Y270F, at pH 8.0 and 25°C) [Kobayashi 2017]; 0.21 mM for 5-hydroxynicotinic acid (mutant enzyme Y270F, at pH 8.0 and 25°C) [Kobayashi 2017]; 0.47 mM for NADH (mutant enzyme Y270A, at pH 8.0 and 25°C) [Kobayashi 2017]; 0.0254 mM for 3-Hydroxy-2-methylpyridine-5-carboxylate (pH 8.0, 25°C) [Yuan 2006]; 0.0586 mM for O2 (pH 8.0, 25°C) [Yuan 2006]; 0.0589 mM for 5-hydroxynicotinic acid (pH 8.0, 25°C) [Yuan 2006]; 0.0779 mM for NADH (pH 8.0, 25°C) [Yuan 2006]
kcat in Mesorhizobium loti: 0.05 s-1 for 5-hydroxynicotinic acid (mutant enzyme Y270A, at pH 8.0 and 25°C) [Kobayashi 2017]; 19 s-1 for 5-hydroxynicotinic acid (mutant enzyme Y270F, at pH 8.0 and 25°C) [Kobayashi 2017]; 1300 s-1 for 5-hydroxynicotinic acid (wild type enzyme, at pH 8.0 and 25°C) [Kobayashi 2017]; 10.7 s-1 for 5-hydroxynicotinic acid (pH 8.0, 25°C) [Yuan 2006]; 11.8 s-1 for 3-Hydroxy-2-methylpyridine-5-carboxylate (pH 8.0, 25°C) [Yuan 2006]
kcat/KM in Mesorhizobium loti: 1.1 mM-1 s-1 for 5-hydroxynicotinic acid (mutant enzyme Y270A, at pH 8.0 and 25°C) [Kobayashi 2017]; 91 mM-1 s-1 for 5-hydroxynicotinic acid (mutant enzyme Y270F, at pH 8.0 and 25°C) [Kobayashi 2017]; 22000 mM-1 s-1 for 5-hydroxynicotinic acid (wild type enzyme, at pH 8.0 and 25°C) [Kobayashi 2017]
Specific activity in Mesorhizobium loti: 3.28 µmol/min/mg (pH 8.0, 25°C) [Yuan 2006]
Function in Mesorhizobium loti: physiological function (conversion of 2-methyl-3-hydroxypyridine-5-carboxylic acid to alpha-(N-acetylaminomethylene)succinic acid is the essential ring-opening step in the bacterial degradation of vitamin B6. The rearomatisation of the hydroxylated intermediate occurs spontaneously in aqueous solution. This implies that the ring-opening process occurs inside the enzyme's active site. Proposal of two pathways with reasonable energy barriers) [Tian 2010]; physiological function (MHPCO is essential for the assimilation of pyridoxine, but not for its growth in a nutrient-rich medium. MHPCO is dispensable for at least nodule formation on roots of seedlings in symbiosis) [Yuan 2006]
Variants in Mesorhizobium loti: Y270A (the mutant shows reduced ring opening activity but increased NADH oxidation activity compared to the wild type enzyme) [Kobayashi 2017]; Y270A (less than 0.1% of the pyridine ring cleavage capacity of wild-type) [Kobayashi 2017]; Y270F (the mutant shows reduced ring opening activity but increased NADH oxidation activity compared to the wild type enzyme) [Kobayashi 2017]; Y270F (about 1.5% of the pyridine ring cleavage capacity of wild-type) [Kobayashi 2017]
Subunits in Mesorhizobium loti: homodimer (crystal structure, the tetramer may have been disrupted) [McCulloch 2009]; tetramer (4 * 42000, SDS-PAGE, 4 * 41747, calculated) [Yuan 2006]
Molecular weight in Mesorhizobium loti: 164000 Da (gel fitlration) [Yuan 2006]
pH optimum in Mesorhizobium loti: 7 (substrate 3-hydroxy-2-methylpyridine-5-carboxylate) [Yuan 2006]; 8 (substrate 5-hydroxynicotinic acid) [Yuan 2006]
Temperature optimum in Mesorhizobium loti: 30 °C [Yuan 2006]
Temperature range in Mesorhizobium loti: 20 °C (79% of maximum activity) [Yuan 2006]; 40 °C (82% of maximum activity) [Yuan 2006]
Thermal stability in Mesorhizobium loti: 40 °C (stable for 10 min) [Yuan 2006]
Crystal structure in Mesorhizobium loti: density functional theory/molecular mechanics calculations show that the active-site residues Arg211 and Tyr223 have a minor effect on the reaction, while the peptide bond of Pro295-Ala296, the side chain of Tyr82 and several crystal water molecules affect the reaction energy profile considerably. The ring-opening pathway, in which an epoxy transition state is formed, is more favored than the direct C2-C3 cleavage pathway. Both the reaction barriers for the hydroxylation and the ring-opening pathways are sensitive to the quantum mechanics/molecular mechanics partitioning [Tian 2011]; hanging drop vapor diffusion method, using 8% (w/v) PEG 8000, 0.1 M Tris-HCl, pH 8.5 [Kobayashi 2017]; structure of enzyme with and without substrates 2-methyl-3-hydroxypyridine-5-carboxylic acid, 5-hydroxynicotinic acid and 5-pyridoxic acid, and of mutant Y270F. Residue Y270 is located in the active site [Kobayashi 2017]
Cloning in Mesorhizobium loti: His-tag, expressed in Escherichia coli [McCulloch 2009]; expressed in Escherichia coli BL21(DE3) cells [Kobayashi 2017]; expression in Escherichia coli [Yuan 2006]
Names used in Mesorhizobium loti: 2-methyl-3-hydroxypyridine-5-carboxylic acid oxygenase [McCulloch 2009, Kobayashi 2017, Tian 2010]; mlr6788 (locus name) [Tian 2011]; 2-methyl-3-hydroxypyridine 5-carboxylic acid oxygenase [Kobayashi 2017]; MHPCO [Kobayashi 2017, Tian 2010, Yuan 2006]; mlr6788 [Kobayashi 2017, Tian 2010, Yuan 2006]

Protein in Pseudomonas sp.: MA-1 [Sparrow 1969, Kishore 1981b]; studied in [Kishore 1981a, Chaiyen 1997b, Chaiyen 1997c, Chaiyen 1997d, Oonanant 2005, Chaiyen 2004]; O08453 (MA-1) [Chaiyen 1997a]
Reaction and mechanism in Pseudomonas sp.: 3-hydroxy-2-methylpyridine-5-carboxylate + NAD(P)H + H+ + O2 = 2-(acetamidomethylidene)succinate + NAD(P)+ (reaction proceeds in a concerted fashion via a ternary complex of oxygenase, NADH and 3-hydroxy-2-methylpyridine-5-carboxylate) [Sparrow 1969]; 3-hydroxy-2-methylpyridine-5-carboxylate + NAD(P)H + H+ + O2 = 2-(acetamidomethylidene)succinate + NAD(P)+ (ordered mechanism in which 3-hydroxy-2-methylpyridine-5-carboxylate binds first, followed by NADH. The first product NAD+ is then released, followed by oxygen binding and finally release of the oxygenated and reduced cleavage product 2-(acetamidomethylene)succinate) [Kishore 1981b]; 3-hydroxy-2-methylpyridine-5-carboxylate + NAD(P)H + H+ + O2 = 2-(acetamidomethylidene)succinate + NAD(P)+ (the enzyme catalyzes both a classical hydroxylation and a subsequent unique hydrolysis of the hydroxylated substrate to yield the acyclic product) [Chaiyen 1997c]; 3-hydroxy-2-methylpyridine-5-carboxylate + NAD(P)H + H+ + O2 = 2-(acetamidomethylidene)succinate + NAD(P)+ (the binding proceeds in two steps: an enzyme-substrate complex initially formed is followed by a ligand-induced isomerization) [Chaiyen 1997d]; 3-hydroxy-2-methylpyridine-5-carboxylate + NAD(P)H + H+ + O2 = 2-(acetamidomethylidene)succinate + NAD(P)+ (oxygenation reaction occurs via an electrophilic aromatic substitution mechanism) [Chaiyen 2004]
Natural substrates and products in Pseudomonas sp.: 3-hydroxy-2-methylpyridine-5-carboxylate + NADH + O2 -> 2-(acetamidomethylene)succinate + NAD+ (inducible enzyme opens the pyridine ring during the metabolic degradation of vitamin B6) [Sparrow 1969]; 3-hydroxy-2-methylpyridine-5-carboxylate + NADH + O2 -> 2-(acetamidomethylene)succinate + NAD+ (enzyme is involved in degradation of vitamin B6) [Chaiyen 1997b]
Substrates and products in Pseudomonas sp.: 3-hydroxy-2-methylpyridine-5-carboxylate + NADH + O2 -> 2-(acetamidomethylene)succinate + NAD(P)+ [Sparrow 1969, Kishore 1981a, Kishore 1981b, Chaiyen 1997a, Chaiyen 1997c, Chaiyen 1997d]; 5-pyridoxic acid + NADH + O2 -> ? [Sparrow 1969]; 5-hydroxynicotinic acid + NADH + O2 -> ? [Chaiyen 1997a, Chaiyen 1997b, Chaiyen 1997c]; 3-hydroxy-2-methylpyridine-5-carboxylate + NADH + O2 -> 2-(acetamidomethylene)succinate + NAD(P)+ (the nitrogen atom of the 3-hydroxy-2-methylpyridine-5-carboxylate is invariably protonated during the catalytic reaction) [Chaiyen 1997b]; N-methyl-5-hydroxynicotinic acid + NADH + O2 -> ? [Chaiyen 1997b]; 3-hydroxy-2-methylpyridine-5-carboxylate + NAD(P)H + H+ + O2 -> 2-(acetamidomethylene)succinate + NAD(P)+ [Oonanant 2005, Chaiyen 2004]; 5-hydroxynicotinate + NAD(P)H + H+ + O2 -> ? + NAD(P)+ [Chaiyen 2004]
Cofactors in Pseudomonas sp.: FAD (contains 2 mol of FAD per mol of enzyme) [Sparrow 1969]; NADH [Sparrow 1969, Kishore 1981b, Chaiyen 1997a, Chaiyen 1997b, Chaiyen 1997c, Chaiyen 1997d]; FAD (contains 2 mol of FAD per mol of tetrameric enzyme. 412 nM) [Kishore 1981a]; NADH (interacts with the holoenzyme in a slow catalytically irrelevant manner) [Kishore 1981a]; FAD (contains one FAD per subunit, tetrameric enzyme) [Chaiyen 1997a]; FAD [Oonanant 2005]; FAD (investigation of reaction using various FAD analogs) [Chaiyen 2004]; NAD(P)H [Chaiyen 2004]
Metals and ions in Pseudomonas sp.: no metal ion required [Oonanant 2005]
Inhibitors (-) in Pseudomonas sp.: 5-pyridoxic acid (competitive with 3-hydroxy-2-methylpyridine-5-carboxylate) [Sparrow 1969]; 6-Methylnicotinate [Sparrow 1969]; 6-methylnicotinic acid (competitive with 3-hydroxy-2-methylpyridine-5-carboxylate) [Sparrow 1969]; p-chloromercuribenzoate (0.05 mM, quick and complete inhibition) [Sparrow 1969]; 1-deaza-FAD [Kishore 1981a]; 5-pyridoxic acid (competitive) [Kishore 1981a]; NAD+ (binds competitively with O2, but not with NADH) [Kishore 1981b]
Ki in Pseudomonas sp.: 0.00046 mM for 1-deaza-FAD [Kishore 1981a]; 0.023 mM for 5-pyridoxic acid [Kishore 1981a]
KM in Pseudomonas sp.: 0.065 mM for 5-hydroxynicotinic acid (recombinant enzyme) [Chaiyen 1997a]; 0.068 mM for 5-hydroxynicotinic acid (wild-type enzyme) [Chaiyen 1997a]; 0.126 mM for O2 (wild-type enzyme) [Chaiyen 1997a]; 0.148 mM for O2 (recombinant enzyme) [Chaiyen 1997a]; 0.18 mM for NADH (recombinant enzyme) [Chaiyen 1997a]; 0.205 mM for NADH (wild-type enzyme) [Chaiyen 1997a]; 0.00056 mM for N-methyl-5-hydroxynicotinic acid (calculation from stopped-flow data) [Chaiyen 1997b]; 0.0011 mM for N-methyl-5-hydroxynicotinic acid (calculation from steady-state data) [Chaiyen 1997b]; 0.0054 mM for NADH (calculation from steady-state data) [Chaiyen 1997b]; 0.0059 mM for O2 (calculation from stopped-flow data) [Chaiyen 1997b]; 0.0117 mM for O2 (calculation from steady-state data) [Chaiyen 1997b]
Specific activity in Pseudomonas sp.: 4.03 µmol/min/mg [Chaiyen 1997d]
Subunits in Pseudomonas sp.: tetramer (4 * 43000, SDS-PAGE) [Kishore 1981a]; tetramer (4 * 41700, calculation from nucleotide sequence) [Chaiyen 1997a]; tetramer (crystallization data) [Oonanant 2005]
Molecular weight in Pseudomonas sp.: 166000 Da (equilibrium sedimentation) [Sparrow 1969]; 43000 Da (4 * 43000, SDS-PAGE) [Kishore 1981a]; 160000 Da (equilibrium sedimentation) [Kishore 1981a]; 41700 Da (4 * 41700, calculation from nucleotide sequence) [Chaiyen 1997a]
pH optimum in Pseudomonas sp.: 6.5-8 [Sparrow 1969]
Storage in Pseudomonas sp.: -20°C, 50% glycerol, 0.1% 2-mercaptoethanol, 1 month [Sparrow 1969]
Oxidation stability in Pseudomonas sp.: the enzyme is very sensitive to oxidation, it loses activity rapidly in absence of mercaptoethanol even at 4°C, it is further stabilized in presence of high concentrations of glycerol or by serum albumin [Kishore 1981a]
Cloning in Pseudomonas sp.: expression in Escherichia coli [Chaiyen 1997a]

Protein in Pseudomonas sp. MA-1: studied in [Luanloet 2015]
Natural substrates and products in Pseudomonas sp. MA-1: 3-hydroxy-2-methylpyridine-5-carboxylate + NADPH + H+ + O2 -> 2-(acetamidomethylene)succinate + NADP+ [Luanloet 2015]
Cofactors in Pseudomonas sp. MA-1: FAD [Luanloet 2015]; NADPH [Luanloet 2015]
Variants in Pseudomonas sp. MA-1: Y223E (the mutant shows reduced activity compared to the wild type enzyme) [Luanloet 2015]; Y223F (the mutant shows reduced activity compared to the wild type enzyme) [Luanloet 2015]; Y223H (the mutant shows reduced activity compared to the wild type enzyme) [Luanloet 2015]; Y223T (the mutant shows reduced activity compared to the wild type enzyme) [Luanloet 2015]; Y82F (the mutant shows reduced activity compared to the wild type enzyme) [Luanloet 2015]; Y82H (the mutant shows reduced activity compared to the wild type enzyme) [Luanloet 2015]; Y82R (the mutant shows reduced activity compared to the wild type enzyme) [Luanloet 2015]
Cloning in Pseudomonas sp. MA-1: expressed in Escherichia coli BL21(DE3) cells [Luanloet 2015]
Purification in Pseudomonas sp. MA-1: Q-Sepharose column chromatography and G-25 Sephadex gel filtration [Luanloet 2015]
Names used in Pseudomonas sp. MA-1: 2-methyl-3-hydroxypyridine 5-carboxylic acid oxygenase [Luanloet 2015]; MHPCO [Luanloet 2015]

Protein in Mesorhizobium japonicum: mlr6788 (Q988D3) [Lazar 2019a, Lazar 2019b]
Natural substrates and products in Mesorhizobium japonicum: 3-hydroxy-2-methylpyridine-5-carboxylate + NAD(P)H + H+ + O2 -> 2-(acetamidomethylidene)succinate + NAD(P)+ [Lazar 2019b]
Substrates and products in Mesorhizobium japonicum: comparisons of substrate binding structure analysis mechanism [Lazar 2019b]
Cofactors in Mesorhizobium japonicum: FAD (binding domain structure comparisons, overview) [Lazar 2019b]; NADH [Lazar 2019b]
Function in Mesorhizobium japonicum: sequence comparisons, three-dimensional enzyme structure analysis, and structure comparisons with 2-hydroxybiphenyl 3-monooxygenase (HbpA) from Pseudomonas nitroreducens and 2-methyl-3-hydroxypyridine-5-carboxylic acid oxygenase (MHPCO, PDB ID 5hxi) from Mesorhizobium japonicum, overview. Despite having only 14% similarity in their primary sequences, pairwise structure alignments of PobA from Pseudomonas putida with HbpA from Pseudomonas nitroreducens and MHPCO from Mesorhizobium japonicum reveal local similarities between these structures. Key residues in the FAD-binding and substrate-binding sites of PobA are highly conserved spatially across the proteins from all three species. The PobA from Pseudomonas putida is structurally very similar to PobA from Pseudomonas fluorescens and from Pseudomonas aeruginosa. Key secondary-structure elements important for catalysis, such as the betaalphabeta fold, beta-sheet wall and alpha12 helix, are conserved across this expanded class of oxygenases [Lazar 2019b]; physiological function (2-methyl-3-hydroxypyridine-5-carboxylic acid oxygenase (MHPCO) is a flavoenzyme that catalyzes oxidative ring opening of 2-methyl-3-hydroxypyridine-5-carboxylic acid) [Lazar 2019b]
Crystal structure in Mesorhizobium japonicum: structure in complex with FAD. Structural comparison of p-hydroxybenzoate hydroxylase (PobA) from Pseudomonas putida, EC 1.14.13.2, 2-hydroxybiphenyl 3-monooxygenase (HbpA) from Pseudomonas nitroreducens, EC 1.14.13.44, and 2-methyl-3-hydroxypyridine-5-carboxylic acid oxygenase (MHPCO) from Mesorhizobium japonicum. The portions of the residues required for substrate and FAD binding are identical, including the betaalphabeta fold and beta-sheet wall [Lazar 2019a]; crystal structure analysis, PDB ID 5hxi, comparison to the structure of HbpA from Pseudomonas nitroreducens strain HBP1 (PDB ID 4cy8) [Lazar 2019b]
Names used in Mesorhizobium japonicum: MHPCO [Lazar 2019a, Lazar 2019b]; 2-methyl-3-hydroxypyridine-5-carboxylic acid oxygenase [Lazar 2019b]; mlr6788 [Lazar 2019b]

Protein in Mesorhizobium loti MAFF 303099: mlr6788 (Q988D3) [Kobayashi 2017, Tian 2010, Yuan 2006]
Natural substrates and products in Mesorhizobium loti MAFF 303099: 3-hydroxy-2-methylpyridine-5-carboxylate + NADH + H+ + O2 -> 2-(acetamidomethylene)succinate + NAD+ [Kobayashi 2017]; also catalyzes the NADH oxidation reaction uncoupled with ring opening in the absence of 2-methyl-3-hydroxypyridine-5-carboxylic acid [Kobayashi 2017]
Substrates and products in Mesorhizobium loti MAFF 303099: 3-hydroxy-2-methylpyridine-5-carboxylate + NADH + H+ + O2 -> 2-(acetamidomethylene)succinate + NAD+ + H2O [Kobayashi 2017]; 5-hydroxynicotinic acid + NADH + H+ + O2 -> alpha-(N-formylaminomethylene)succinic acid + NAD+ + H2O [Kobayashi 2017]; 5-pyridoxic acid + NADH + H+ + O2 -> alpha-(N-acetylaminomethylene)-beta-hydroxymethyl succinic acid + NAD+ + H2O (5% activity compared to 3-hydroxy-2-methylpyridine-5-carboxylate) [Kobayashi 2017]; 3-hydroxy-2-methylpyridine-5-carboxylate + NADH + O2 + H+ -> 2-(acetamidomethylene)succinate + NAD+ [Yuan 2006]; 5-hydroxynicotinic acid + NADH + O2 + H+ -> 2-(formylamidomethylene)succinate + NAD+ [Yuan 2006]

Protein in Mesorhizobium loti MAFF303099: studied in [Tian 2011]; mlr6788 (Q988D3) [Kobayashi 2017]
Natural substrates and products in Mesorhizobium loti MAFF303099: 3-hydroxy-2-methylpyridine-5-carboxylate + NADH + H+ + O2 -> 2-(acetamidomethylene)succinate + NAD+ [Kobayashi 2017]; also catalyzes the NADH oxidation reaction uncoupled with ring opening in the absence of 2-methyl-3-hydroxypyridine-5-carboxylic acid [Kobayashi 2017]
Substrates and products in Mesorhizobium loti MAFF303099: 3-hydroxy-2-methylpyridine-5-carboxylate + NADH + H+ + O2 -> 2-(acetamidomethylene)succinate + NAD+ + H2O [Kobayashi 2017]; 5-hydroxynicotinic acid + NADH + H+ + O2 -> alpha-(N-formylaminomethylene)succinic acid + NAD+ + H2O [Kobayashi 2017]; 5-pyridoxic acid + NADH + H+ + O2 -> alpha-(N-acetylaminomethylene)-beta-hydroxymethyl succinic acid + NAD+ + H2O (5% activity compared to 3-hydroxy-2-methylpyridine-5-carboxylate) [Kobayashi 2017]

Protein in Mesorhizobium japonicum CECT 9101: mlr6788 (Q988D3) [Lazar 2019a, Lazar 2019b]
Natural substrates and products in Mesorhizobium japonicum CECT 9101: 3-hydroxy-2-methylpyridine-5-carboxylate + NAD(P)H + H+ + O2 -> 2-(acetamidomethylidene)succinate + NAD(P)+ [Lazar 2019b]
Substrates and products in Mesorhizobium japonicum CECT 9101: comparisons of substrate binding structure analysis mechanism [Lazar 2019b]

Protein in Mesorhizobium japonicum LMG 29417: mlr6788 (Q988D3) [Lazar 2019b]
Natural substrates and products in Mesorhizobium japonicum LMG 29417: 3-hydroxy-2-methylpyridine-5-carboxylate + NAD(P)H + H+ + O2 -> 2-(acetamidomethylidene)succinate + NAD(P)+ [Lazar 2019b]
Substrates and products in Mesorhizobium japonicum LMG 29417: comparisons of substrate binding structure analysis mechanism [Lazar 2019b]

References:
[Sparrow 1969] Sparrow, L.G.; Ho, P.P.K.; Sundaram, T.K.; Zach, D.; Nyns, E.J.; Snell, E.E. The bacterial oxidation of vitamin B6. VII. Purification, properties, and mechanism of action of an oxygenase which cleaves the 3-hydroxypyridine ring (1969), J. Biol. Chem., 244, 2590-2600.
[Kishore 1981a] Kishore, G.M.; Snell, E.E. Interaction of 2-methyl-3-hydroxypyridine-5-carboxylic acid oxygenase with FAD, substrates, and analogues. Spectral and fluorescence investigations (1981), J. Biol. Chem., 256, 4234-4240.
[Kishore 1981b] Kishore, G.M.; Snell, E.E. Kinetic investigations on a flavoprotein oxygenase, 2-methyl-3-hydroxypyridine-5-carboxylic acid oxygenase (1981), J. Biol. Chem., 256, 4228-4233.
[Chaiyen 1997a] Chaiyen, P.; Ballou, D.P.; Massey, V. Gene cloning, sequence analysis, and expression of 2-methyl-3-hydroxypyridine-5-carboxylic acid oxygenase (1997), Proc. Natl. Acad. Sci. USA, 94, 7233-7238.
[Chaiyen 1997b] Chaiyen, P.; Brissette, P.; Ballou, D.P.; Massey, V. Reaction of 2-methyl-3-hydroxypyridine-5-carboxylic acid (MHPC) oxygenase with N-methyl-5-hydroxynicotinic acid: studies on the mode of binding, and Protonation Status of the Substrate (1997), Biochemistry, 36, 13856-13864.
[Chaiyen 1997c] Chaiyen, P.; Brissette, P.; Ballou, D.P.; Massey, V. Unusual mechanism of oxygen atom transfer and product rearrangement in the catalytic reaction of 2-methyl-3-hydroxypyridine-5-carboxylic acid oxygenase (1997), Biochemistry, 36, 8060-8070.
[Chaiyen 1997d] Chaiyen, P.; Brissette, P.; Ballou, D.P.; Massey, V. Thermodynamics and reduction kinetics properties of 2-methyl-3-hydroxypyridine-5-carboxylic acid oxygenase (1997), Biochemistry, 36, 2612-2621.
[Oonanant 2005] Oonanant, W.; Sucharitakul, J.; Yuvaniyama, J.; Chaiyen, P. Crystallization and preliminary x-ray crystallographic analysis of 2-methyl-3-hydroxypyridine-5-carboxylic acid (MHPC) oxygenase from Pseudomonas sp. MA-1 (2005), Acta Crystallogr. Sect. F, 61, 312-314.
[Chaiyen 2004] Chaiyen, P.; Sucharitakul, J.; Svasti, J.; Entsch, B.; Massey, V.; Ballou, D.P. Use of 8-substituted-FAD analogues to investigate the hydroxylation mechanism of the flavoprotein 2-methyl-3-hydroxypyridine-5-carboxylic acid oxygenase (2004), Biochemistry, 43, 3933-3943.
[McCulloch 2009] McCulloch, K.; Mukherjee, T.; Begley, T.; Ealick, S. Structure of the PLP degradative enzyme 2-methyl-3-hydroxypyridine-5-carboxylic acid oxygenase from Mesorhizobium loti MAFF303099 and its mechanistic implications (2009), Biochemistry, 48, 4139-4149.
[Tian 2011] Tian, B.; Strid, A.; Eriksson, L.A. Catalytic roles of active-site residues in 2-methyl-3-hydroxypyridine-5-carboxylic acid oxygenase: an ONIOM/DFT study (2011), J. Phys. Chem. B, 115, 1918-1926.
[Luanloet 2015] Luanloet, T.; Sucharitakul, J.; Chaiyen, P. Selectivity of substrate binding and ionization of 2-methyl-3-hydroxypyridine-5-carboxylic acid oxygenase (2015), FEBS J., 282, 3107-3125 .
[Kobayashi 2017] Kobayashi, J.; Yoshida, H.; Yagi, T.; Kamitori, S.; Hayashi, H.; Mizutani, K.; Takahashi, N.; Mikami, B. Role of the Tyr270 residue in 2-methyl-3-hydroxypyridine-5-carboxylic acid oxygenase from Mesorhizobium loti (2017), J. Biosci. Bioeng., 123, 154-162 .
[Tian 2010] Tian, B.; Tu, Y.; Strid, A.; Eriksson, L.A. Hydroxylation and ring-opening mechanism of an unusual flavoprotein monooxygenase, 2-methyl-3-hydroxypyridine-5-carboxylic acid oxygenase a theoretical study (2010), Chemistry, 16, 2557-2566 .
[Yuan 2006] Yuan, B.; Yokochi, N.; Yoshikane, Y.; Ohnishi, K.; Yagi, T. Molecular cloning, identification and characterization of 2-methyl-3-hydroxypyridine-5-carboxylic-acid-dioxygenase-coding gene from the nitrogen-fixing symbiotic bacterium Mesorhizobium loti (2006), J. Biosci. Bioeng., 102, 504-510 .
[Lazar 2019a] Lazar, J.T.; Shuvalova, L.; Rosas-Lemus, M.; Kiryukhina, O.; Satchell, K.J.F.; Minasov, G. Structural comparison of p-hydroxybenzoate hydroxylase (PobA) from Pseudomonas putida with PobA from other Pseudomonas spp. and other monooxygenases (2019), Acta Crystallogr. F Struct. Biol. Commun., 75, 507-514 .
[Lazar 2019b] Lazar, J.T.; Shuvalova, L.; Rosas-Lemus, M.; Kiryukhina, O.; Satchell, K.J.F.; Minasov, G. Structural comparison of p-hydroxybenzoate hydroxylase (PobA) from Pseudomonas putida with PobA from other Pseudomonas spp. and other monooxygenases (2019), Acta Crystallogr. Sect. F, 75, 507-514 .